STRN3: innate immunity interactions
Curated in InnateDB. Organism: Homo sapiens.

ZNF219 interacts with STRN3 (physical association). anti tag coimmunoprecipitation, epithelial cell, embryonic kidney cell line, PMID 26186194
ZNF444 interacts with STRN3 (physical association). anti tag coimmunoprecipitation, epithelial cell, embryonic kidney cell line, PMID 26186194